PCSK9 promotes the progression and metastasis of colon cancer cells through regulation of EMT and PI3K/AKT signaling in tumor cells and phenotypic polarization of macrophages
PCSK9 promotes the progression and metastasis of colon cancer cells through regulation of EMT and PI3K/AKT signaling in tumor cells and phenotypic polarization of macrophages. Lu Wang, et al. J Exp Clin Cancer Res. 2022;41:303. PMC9563506, F9

Illustration of PCSK9 oncogenic activity in colon cancer. PCSK9 protein promotes colon cancer cell proliferation and metastasis by activation of the PI3K/AKT pathway and tumor cell EMT. PCSK9 also induces M2 macrophage polarization might through changes in lactate and MIF levels; thus, PCSK9 inhibition could reverse this trend; thereby enhancing human body antitumor immunity

Candidate Homo sapiens genes, from OCR of the figure and alias matching: PCSK9, MIF, CDH1, CDH2, MMP9, CD86, IL1B, CXCL9, ARG1, CD163
